KCNN3 (potassium intermediate/small conductance calcium-activated channel, subfamily N, member 3)
Signalling relations curated in SPIKE. Organism: Homo sapiens.

- Upstream: MYC inhibits (-) KCNN3 by transcription regulation. MYC putative target genes [Zeller 2006, PMID 17093053]